Reaction: 1-Butanol + Oxidized azurin <-> Butanal + Reduced azurin (SABIO-RK)
MetaNetX Reaction: MNXR172520

Pseudomonas putida: alcohol dehydrogenase (azurin) (EC 1.1.9.1), qbdA (Q8GR64), azu (P00282). Source: Electron transfer from quinohemoprotein alcohol dehydrogenase to blue copper protein azurin in the alcohol oxidase respiratory chain of Pseudomonas putida HK5 (PMID 10320337).
  - Oxidized azurin + 1-Butanol => Reduced azurin + Butanal; rate law Michaelis-Menten; pH 8, 25 °C; concentration(1-Butanol) 0.001 M, Km(Oxidized azurin) 0.000202 M, Vmax 0.0003717 mol s^-1 g^-1, kcat 25.6 s^-1
Pseudomonas putida: alcohol dehydrogenase (azurin) (EC 1.1.9.1), qbdA (Q8GR64), Q9F646. Source: Electron transfer from quinohemoprotein alcohol dehydrogenase to blue copper protein azurin in the alcohol oxidase respiratory chain of Pseudomonas putida HK5 (PMID 10320337).
  - Oxidized azurin + 1-Butanol => Reduced azurin + Butanal; rate law Michaelis-Menten; pH 8, 25 °C; concentration(1-Butanol) 0.001 M, Km(Oxidized azurin) 0.0001 M, kcat 71.8 s^-1, Vmax 0.001042 mol s^-1 g^-1
  - 1-Butanol + Oxidized azurin => Reduced azurin + Butanal; rate law Michaelis-Menten; pH 8, 25 °C; Km(Oxidized azurin) 5.1e-05 M, Vmax 0.0008767 mol s^-1 g^-1, kcat 60.5 s^-1, concentration(1-Butanol) 0.001 M
Pseudomonas putida: alcohol dehydrogenase (azurin) (EC 1.1.9.1), Q9F646, qbdA (Q8GR64). Source: Electron transfer from quinohemoprotein alcohol dehydrogenase to blue copper protein azurin in the alcohol oxidase respiratory chain of Pseudomonas putida HK5 (PMID 10320337).
  - 1-Butanol + Oxidized azurin => Reduced azurin + Butanal; rate law Michaelis-Menten; pH 8, 25 °C; Vmax 0.000695 mol s^-1 g^-1, kcat 48 s^-1, concentration(1-Butanol) 0.001 M, Km(Oxidized azurin) 2.5e-05 M